RBP5 (Homo sapiens): relations recorded in HumanCyc
The pairs below are inferred automatically from reactions and complexes. Any citations are for those, not for the pair itself.

RBP5 catalyses a step that follows the step catalysed by RBP4 [PMID 2444024]; RETSAT.